Compound: Rhodoxanthin
KEGG compound C08610

[Properties]
- Formula: C40H50O2
- Exact mass: 562.3811
- Mol weight: 562.82

[Classification]
- Lipids > PR  Prenol lipids > PR01 Isoprenoids > PR0107 C40 isoprenoids (tetraterpenes)
- Phytochemical compounds > Terpenoids > Carotenoids and apocarotenoids > Carotenoids

[Cross-references]
- CAS: 116-30-3
- PubChem: 10803
- ChEBI: 8835
- LIPIDMAPS: LMPR01070280
- KNApSAcK: C00003784
- NIKKAJI: J10.097H
